MAD3 (SGD:S000003550)
GO-CAM causal activity model. Organism: Saccharomyces cerevisiae S288C.

Annotated activities:
- MAD3 acts in mitotic spindle assembly checkpoint signaling [mutant phenotype: PMID 10704439]
- MAD3 has no recorded molecular function [no data found: GO_REF:0000015]
- MAD3 acts in mitotic DNA integrity checkpoint signaling [genetic interaction: PMID 16651657]
- MAD3 acts in distributive segregation [mutant phenotype: PMID 15951820]
- MAD3 acts in positive regulation of protein autoubiquitination (input CDC20) [direct assay: PMID 22940250]
Other statements:
- MAD3 (part of mitotic checkpoint complex) [physical interaction: PMID 10704439]